# spore maturation protein CgeD
KEGG ortholog K06322
Symbol: cgeD

Functional classification
  KEGG Orthology (KO) > Not Included in Pathway or Brite > Unclassified: signaling and cellular processes > Cell growth

Genes in model organisms
  Bacillus subtilis subsp. subtilis 168: cgeD
